Reaction: 2-Oxoglutarate + L-erythro-4-Hydroxyglutamate <-> L-Glutamate + D-4-Hydroxy-2-oxoglutarate (SABIO-RK)
Pathways: Arginine and proline metabolism; Metabolic pathways
KEGG Reaction: R05052